MNXR135482: glucoside 3-dehydrogenase (acceptor)

Reaction: FADH2 (MNXM1105762) = FAD (MNXM1364149)
Not balanced or not checked.
Compounds:
- FADH2 (MNXM1105762; chebi:58307), C27H33N9O15P2, charge -2, SMILES CC1=CC2=C(C=C1C)N(C[C@H](O)[C@H](O)[C@H](O)COP(=O)([O-])OP(=O)([O-])OC[C@H]1O[C@@H](N3C=NC4=C3N=CN=C4N)[C@H](O)[C@@H]1O)C1=C(N2)C(=O)NC(=O)N1
- FAD (MNXM1364149; chebi:57692), C27H33N9O15P2, charge 0, SMILES CC1=CC2=C(C=C1C)N(C[C@H](O)[C@H](O)[C@H](O)COP(=O)(O)OP(=O)(O)OC[C@H]1O[C@@H](N3C=NC4=C3N=CN=C4N)[C@H](O)[C@@H]1O)C1=NC(=O)NC(=O)C1=N2
EC numbers: 1.1.99.13 (glucoside 3-dehydrogenase (acceptor))

The same reaction in each source database:
- ModelSEED rxn07077: FAD + 2 H+ = FADH2
- VMH DM_fad: Flavin adenine dinucleotide reduced => Flavin adenine dinucleotide oxidized + 2 h
